bisphenol A (part 1 of 2)
Sus scrofa, Comparative Toxicogenomics Database, MeSH C006780

Bisphenol A results in decreased expression of mRNA:
- BCL2, BCL2L1, DNMT3B, GPX1, NANOG, POU5F1, SOX2, TFAM (PMID 28819136)
- CLDN1, HMOX1, NOX1, SDHA, SOD2, TJP2 (PMID 37999554)
- AQP3, AQP4, IGF1, IGF1R, SLC7A7 (PMID 32710935)
- CAT, HSD17B2, MGLL, MIR21, MUC1 (PMID 38848930)
- CYP11A1, HSD3B1, STAR (PMID 29544186)
- DNMT3A, SI, SLC15A1 (PMID 28445388)
- PTGS1, PTGS2, PTX3 (PMID 38845341)
- DICER1, XPO5 (PMID 31266599)
- IL10 (PMID 37108405)
- SOD1 (PMID 29129240)

Bisphenol A results in increased expression of protein:
- ATF4, ATF6, BAX, CASP3, DDIT3, ERN1, HSPA5 (PMID 37108405)
- CARTPT, GAL, IL1B, TAC1, TNF, VIP (PMID 29558425)
- ADIPOR1, ADIPOR2, CYP19A1 (PMID 28284726)
- CDKN1A, TP53 (PMID 28819136)
- MAP1LC3B, PLIN1 (PMID 31266599)
- RELA, TLR4 (PMID 38154151)
- ADCYAP1 (PMID 29569701)
- DBH (PMID 29888781)
- FN1 (PMID 38848930)
- NOS1 (PMID 38069115)
- VEGFA (PMID 20172683)

Bisphenol A results in increased expression of mRNA:
- BAX, CASP8, CASP9, IFNG, IL17A, IL1B, IL6, TNF (PMID 37108405)
- AIF1, COX7A1, MIR100, MIR155 (PMID 38848930)
- ATF4, BCL2, DDIT3, HSPA5 (PMID 38845341)
- GCLC, GCLM, KEAP1 (PMID 37999554)
- MYD88, NFKB1, TLR4 (PMID 38154151)
- BECN1 (PMID 28819136)
- CASP3 (PMID 29544186)
- LDHA (PMID 29065941)
- SLC7A1 (PMID 32710935)

Bisphenol A results in decreased expression of protein:
- AGO2, COL6A1, DICER1, DROSHA, XPO5 (PMID 31266599)
- BCL2, BCL2L1, CLDN1, OCLN, TJP1 (PMID 37108405)
- CDX2, MUC1, VIM (PMID 38848930)
- CARTPT, VIP (PMID 29577965)
- ALB (PMID 37999554)
- CAT (PMID 29129240)
- POU5F1 (PMID 28819136)
- SLC18A3 (PMID 29558425)
- TFF3 (PMID 38154151)

Bisphenol A results in increased secretion of protein:
- IL1B, IL6, TNF (PMID 38154151)

Bisphenol A affects the expression of protein:
- GAL, MAP3K7 (PMID 29577965)

Bisphenol A results in decreased methylation of promoter:
- LDHA (PMID 29065941)
- SLC15A1 (PMID 28445388)

Bisphenol A affects the expression of mRNA:
- AQP9 (PMID 32710935)

Bisphenol A results in decreased activity of protein:
- CAT (PMID 37108405)

Bisphenol A results in increased phosphorylation of protein:
- EIF2AK3 (PMID 37108405)

Bisphenol A results in increased activity of protein:
- GPT (PMID 37999554)

Bisphenol A results in decreased secretion of protein:
- IL10 (PMID 38154151)

Interactions in context:
- bisphenol A inhibits the reaction [ADIPOQ protein results in increased expression of CYP19A1 protein] (PMID 28284726)
- bisphenol A inhibits the reaction [ADIPOQ protein results in increased secretion of Testosterone] (PMID 28284726)
- bisphenol A promotes the reaction [ADIPOQ protein results in increased secretion of Estradiol] (PMID 28284726)
- bisphenol A results in increased expression of and results in increased secretion of ADIPOQ protein (PMID 28284726)
- [bisphenol A co-treated with 4-(6-bromo-1,3-benzodioxol-5-yl)-3a,4,5,9b-3H-cyclopenta(c)quinoline] results in decreased expression of AGO2 protein (PMID 31266599)
- [Melatonin co-treated with bisphenol A co-treated with Resveratrol] results in increased expression of AIF1 mRNA (PMID 38848930)
- [Melatonin co-treated with bisphenol A] results in increased expression of AIF1 mRNA (PMID 38848930)
- Cysteine inhibits the reaction [bisphenol A results in decreased expression of ALB protein] (PMID 37999554)
- Sodium Selenite inhibits the reaction [bisphenol A results in increased expression of ATF4 protein] (PMID 37108405)
- ursodoxicoltaurine inhibits the reaction [bisphenol A results in increased expression of ATF4 mRNA] (PMID 38845341)
- Sodium Selenite inhibits the reaction [bisphenol A results in increased expression of ATF6 protein] (PMID 37108405)
- Sodium Selenite inhibits the reaction [bisphenol A results in increased expression of BAX mRNA] (PMID 37108405)
- Sodium Selenite inhibits the reaction [bisphenol A results in increased expression of BAX protein] (PMID 37108405)
- ursodoxicoltaurine inhibits the reaction [bisphenol A results in increased expression of BAX mRNA] (PMID 38845341)
- Sodium Selenite inhibits the reaction [bisphenol A results in decreased expression of BCL2 mRNA] (PMID 37108405)
- Sodium Selenite inhibits the reaction [bisphenol A results in decreased expression of BCL2 protein] (PMID 37108405)
- ursodoxicoltaurine promotes the reaction [bisphenol A results in increased expression of BCL2 mRNA] (PMID 38845341)
- Sodium Selenite affects the reaction [bisphenol A results in decreased expression of BCL2L1 protein] (PMID 37108405)
- [bisphenol A co-treated with fisetin] results in increased expression of CASP3 mRNA (PMID 29544186)
- Sodium Selenite inhibits the reaction [bisphenol A results in increased expression of CASP3 protein] (PMID 37108405)
- ursodoxicoltaurine inhibits the reaction [bisphenol A results in increased expression of CASP3 mRNA] (PMID 38845341)
- Sodium Selenite inhibits the reaction [bisphenol A results in increased expression of CASP8 mRNA] (PMID 37108405)
- Sodium Selenite inhibits the reaction [bisphenol A results in increased expression of CASP9 mRNA] (PMID 37108405)
- [Betaine co-treated with Folic Acid co-treated with Choline co-treated with Vitamin B 12] promotes the reaction [bisphenol A results in decreased expression of CAT protein] (PMID 29129240)
- Sodium Selenite inhibits the reaction [bisphenol A results in decreased activity of CAT protein] (PMID 37108405)
- [Melatonin co-treated with bisphenol A co-treated with Resveratrol] results in decreased expression of CDX2 protein (PMID 38848930)
- [Melatonin co-treated with bisphenol A] results in decreased expression of CDX2 protein (PMID 38848930)
- Cysteine inhibits the reaction [bisphenol A results in decreased expression of CLDN1 mRNA] (PMID 37999554)
- Sodium Selenite inhibits the reaction [bisphenol A results in decreased expression of CLDN1 protein] (PMID 37108405)
- bisphenol A inhibits the reaction [4-(6-bromo-1,3-benzodioxol-5-yl)-3a,4,5,9b-3H-cyclopenta(c)quinoline results in decreased expression of COL6A1 protein] (PMID 31266599)
- [bisphenol A co-treated with fisetin] results in decreased expression of CYP11A1 mRNA (PMID 29544186)
- fisetin promotes the reaction [bisphenol A results in decreased expression of CYP11A1 mRNA] (PMID 29544186)
- Sodium Selenite inhibits the reaction [bisphenol A results in increased expression of DDIT3 protein] (PMID 37108405)
- ursodoxicoltaurine inhibits the reaction [bisphenol A results in increased expression of DDIT3 mRNA] (PMID 38845341)
- [4-(6-bromo-1,3-benzodioxol-5-yl)-3a,4,5,9b-3H-cyclopenta(c)quinoline co-treated with bisphenol A] results in decreased expression of DICER1 mRNA (PMID 31266599)
- 4-(6-bromo-1,3-benzodioxol-5-yl)-3a,4,5,9b-3H-cyclopenta(c)quinoline inhibits the reaction [bisphenol A results in decreased expression of DICER1 protein] (PMID 31266599)
- [Betaine co-treated with Choline co-treated with Vitamin B 12 co-treated with Folic Acid] inhibits the reaction [bisphenol A results in decreased expression of DNMT3A mRNA] (PMID 28445388)
- [4-(6-bromo-1,3-benzodioxol-5-yl)-3a,4,5,9b-3H-cyclopenta(c)quinoline co-treated with bisphenol A] results in increased expression of DROSHA mRNA (PMID 31266599)
- 4-(6-bromo-1,3-benzodioxol-5-yl)-3a,4,5,9b-3H-cyclopenta(c)quinoline inhibits the reaction [bisphenol A results in decreased expression of DROSHA protein] (PMID 31266599)
- bisphenol A inhibits the reaction [4-(6-bromo-1,3-benzodioxol-5-yl)-3a,4,5,9b-3H-cyclopenta(c)quinoline results in decreased expression of DROSHA protein] (PMID 31266599)
- Sodium Selenite inhibits the reaction [bisphenol A results in increased phosphorylation of EIF2AK3 protein] (PMID 37108405)
- Sodium Selenite inhibits the reaction [bisphenol A results in increased expression of ERN1 protein] (PMID 37108405)
- [Melatonin co-treated with bisphenol A] results in decreased expression of FN1 protein (PMID 38848930)
- bisphenol A inhibits the reaction [FSHB protein results in increased chemical synthesis of and results in increased secretion of Progesterone] (PMID 29544186, 34019995)
- bisphenol A promotes the reaction [fisetin inhibits the reaction [FSHB protein results in increased chemical synthesis of and results in increased secretion of Progesterone]] (PMID 29544186)
- fisetin promotes the reaction [bisphenol A inhibits the reaction [FSHB protein results in increased chemical synthesis of and results in increased secretion of Progesterone]] (PMID 29544186)
- Cysteine inhibits the reaction [bisphenol A results in increased expression of GCLC mRNA] (PMID 37999554)
- Cysteine inhibits the reaction [bisphenol A results in increased expression of GCLM mRNA] (PMID 37999554)
- [bisphenol A co-treated with 4-(6-bromo-1,3-benzodioxol-5-yl)-3a,4,5,9b-3H-cyclopenta(c)quinoline] results in decreased expression of GPER1 protein (PMID 31266599)
- Cysteine inhibits the reaction [bisphenol A results in increased activity of GPT protein] (PMID 37999554)
- [bisphenol A co-treated with [Betaine co-treated with Folic Acid co-treated with Choline co-treated with Vitamin B 12]] results in increased expression of GPX1 mRNA (PMID 29129240)
- [Melatonin co-treated with bisphenol A] results in decreased expression of GPX1 mRNA (PMID 38848930)
- [Betaine co-treated with Choline co-treated with Folic Acid co-treated with bisphenol A] results in increased methylation of GYS1 promoter (PMID 29065941)
- Cysteine inhibits the reaction [bisphenol A results in decreased expression of HMOX1 mRNA] (PMID 37999554)
- bisphenol A promotes the reaction [fisetin results in decreased expression of HSD3B1 mRNA] (PMID 29544186)
- fisetin promotes the reaction [bisphenol A results in decreased expression of HSD3B1 mRNA] (PMID 29544186)
- Sodium Selenite inhibits the reaction [bisphenol A results in increased expression of HSPA5 protein] (PMID 37108405)
- ursodoxicoltaurine inhibits the reaction [bisphenol A results in increased expression of HSPA5 mRNA] (PMID 38845341)
- Sodium Selenite inhibits the reaction [bisphenol A results in increased expression of IFNG mRNA] (PMID 37108405)
- Glutamine inhibits the reaction [bisphenol A results in decreased secretion of IL10 protein] (PMID 38154151)
- Sodium Selenite inhibits the reaction [bisphenol A results in decreased expression of IL10 mRNA] (PMID 37108405)
- Sodium Selenite inhibits the reaction [bisphenol A results in increased expression of IL17A mRNA] (PMID 37108405)
- Glutamine inhibits the reaction [bisphenol A results in increased secretion of IL1B protein] (PMID 38154151)
- Sodium Selenite inhibits the reaction [bisphenol A results in increased expression of IL1B mRNA] (PMID 37108405)
- Glutamine inhibits the reaction [bisphenol A results in increased expression of IL6 mRNA] (PMID 38154151)
- Glutamine inhibits the reaction [bisphenol A results in increased secretion of IL6 protein] (PMID 38154151)
- Sodium Selenite inhibits the reaction [bisphenol A results in increased expression of IL6 mRNA] (PMID 37108405)
- Cysteine inhibits the reaction [bisphenol A results in increased expression of KEAP1 mRNA] (PMID 37999554)
- [bisphenol A co-treated with Choline co-treated with Folic Acid co-treated with Betaine] results in decreased methylation of LDHA promoter (PMID 29065941)
- [Melatonin co-treated with bisphenol A co-treated with Resveratrol] results in increased expression of MIR100 mRNA (PMID 38848930)
- [Melatonin co-treated with bisphenol A] results in increased expression of MIR100 mRNA (PMID 38848930)
- [Melatonin co-treated with bisphenol A] results in increased expression of MIR155 mRNA (PMID 38848930)
- [Melatonin co-treated with bisphenol A co-treated with Resveratrol] results in decreased expression of MIR21 mRNA (PMID 38848930)
- [Melatonin co-treated with bisphenol A] results in decreased expression of MIR21 mRNA (PMID 38848930)
- [Melatonin co-treated with bisphenol A co-treated with Resveratrol] results in decreased expression of MUC1 protein (PMID 38848930)
- [Melatonin co-treated with bisphenol A] results in decreased expression of MUC1 mRNA (PMID 38848930)
- [Melatonin co-treated with bisphenol A] results in decreased expression of MUC1 protein (PMID 38848930)
- Glutamine inhibits the reaction [bisphenol A results in increased expression of MYD88 mRNA] (PMID 38154151)
- Glutamine inhibits the reaction [bisphenol A results in increased expression of NFKB1 mRNA] (PMID 38154151)
- Cysteine inhibits the reaction [bisphenol A results in decreased expression of NOX1 mRNA] (PMID 37999554)
- Sodium Selenite affects the reaction [bisphenol A results in decreased expression of OCLN protein] (PMID 37108405)
- [bisphenol A co-treated with 4-(6-bromo-1,3-benzodioxol-5-yl)-3a,4,5,9b-3H-cyclopenta(c)quinoline] results in increased expression of PLIN1 protein (PMID 31266599)
- ursodoxicoltaurine inhibits the reaction [bisphenol A results in decreased expression of PTGS2 mRNA] (PMID 38845341)
- ursodoxicoltaurine inhibits the reaction [bisphenol A results in decreased expression of PTX3 mRNA] (PMID 38845341)
- Glutamine inhibits the reaction [bisphenol A results in increased expression of RELA protein] (PMID 38154151)
- Cysteine inhibits the reaction [bisphenol A results in decreased expression of SDHA mRNA] (PMID 37999554)
- [Betaine co-treated with Choline co-treated with Vitamin B 12 co-treated with Folic Acid] inhibits the reaction [bisphenol A results in decreased expression of SLC15A1 mRNA] (PMID 28445388)
- [Betaine co-treated with Choline co-treated with Vitamin B 12 co-treated with Folic Acid] inhibits the reaction [bisphenol A results in decreased methylation of SLC15A1 promoter] (PMID 28445388)
- [Betaine co-treated with Choline co-treated with Vitamin B 12 co-treated with Folic Acid co-treated with bisphenol A] results in increased expression of SLC5A1 mRNA (PMID 28445388)
- Cysteine inhibits the reaction [bisphenol A results in decreased expression of SOD2 mRNA] (PMID 37999554)
- [bisphenol A co-treated with fisetin] results in decreased expression of STAR mRNA (PMID 29544186)
- fisetin promotes the reaction [bisphenol A results in decreased expression of STAR mRNA] (PMID 29544186)
- Glutamine inhibits the reaction [bisphenol A results in decreased expression of TFF3 protein] (PMID 38154151)
- Sodium Selenite affects the reaction [bisphenol A results in decreased expression of TJP1 protein] (PMID 37108405)
- Cysteine inhibits the reaction [bisphenol A results in decreased expression of TJP2 mRNA] (PMID 37999554)
- Glutamine inhibits the reaction [bisphenol A results in increased expression of TLR4 mRNA] (PMID 38154151)
- Glutamine inhibits the reaction [bisphenol A results in increased expression of TLR4 protein] (PMID 38154151)
- Glutamine inhibits the reaction [bisphenol A results in increased expression of TNF mRNA] (PMID 38154151)
- Glutamine inhibits the reaction [bisphenol A results in increased secretion of TNF protein] (PMID 38154151)
- Sodium Selenite inhibits the reaction [bisphenol A results in increased expression of TNF mRNA] (PMID 37108405)
- [Melatonin co-treated with bisphenol A co-treated with Resveratrol] results in increased expression of and results in increased phosphorylation of VIM protein (PMID 38848930)
- [Melatonin co-treated with bisphenol A] results in decreased expression of VIM protein (PMID 38848930)
- [4-(6-bromo-1,3-benzodioxol-5-yl)-3a,4,5,9b-3H-cyclopenta(c)quinoline co-treated with bisphenol A] results in decreased expression of XPO5 mRNA (PMID 31266599)
- [4-(6-bromo-1,3-benzodioxol-5-yl)-3a,4,5,9b-3H-cyclopenta(c)quinoline co-treated with bisphenol A] results in decreased expression of XPO5 protein (PMID 31266599)

Effects on cell and tissue processes:
- bisphenol A results in increased alkaline phosphatase activity, in Serum (PMID 37999554)
- Cysteine inhibits the reaction [bisphenol A results in increased alkaline phosphatase activity], in Serum (PMID 37999554)
- bisphenol A affects amino acid metabolic process, in Endometrium, Cells, Cultured, Organoids (PMID 38848930)
- [bisphenol A affects amino acid metabolic process] which results in decreased abundance of Aspartic Acid, in Endometrium, Cells, Cultured, Organoids (PMID 38848930)
- [bisphenol A affects amino acid metabolic process] which results in decreased abundance of Glutamic Acid, in Endometrium, Cells, Cultured, Organoids (PMID 38848930)
- [bisphenol A affects amino acid metabolic process] which results in decreased abundance of Glutamine, in Endometrium, Cells, Cultured, Organoids (PMID 38848930)
- [bisphenol A affects amino acid metabolic process] which results in decreased abundance of Histidine, in Endometrium, Cells, Cultured, Organoids (PMID 38848930)
- [bisphenol A affects amino acid metabolic process] which results in decreased abundance of Phenylalanine, in Endometrium, Cells, Cultured, Organoids (PMID 38848930)
- [bisphenol A affects amino acid metabolic process] which results in decreased abundance of Proline, in Endometrium, Cells, Cultured, Organoids (PMID 38848930)
- [bisphenol A affects amino acid metabolic process] which results in decreased abundance of Threonine, in Endometrium, Cells, Cultured, Organoids (PMID 38848930)
- [bisphenol A affects amino acid metabolic process] which results in decreased abundance of Tryptophan, in Endometrium, Cells, Cultured, Organoids (PMID 38848930)
- [bisphenol A affects amino acid metabolic process] which results in decreased abundance of Tyrosine, in Endometrium, Cells, Cultured, Organoids (PMID 38848930)
- [bisphenol A affects amino acid metabolic process] which results in decreased abundance of Valine, in Endometrium, Cells, Cultured, Organoids (PMID 38848930)
- [bisphenol A affects amino acid metabolic process] which results in decreased secretion of Arginine, in Endometrium, Cells, Cultured, Organoids, Extracellular Fluid (PMID 38848930)
- [bisphenol A affects amino acid metabolic process] which results in decreased secretion of Aspartic Acid, in Endometrium, Cells, Cultured, Organoids, Extracellular Fluid (PMID 38848930)
- [bisphenol A affects amino acid metabolic process] which results in decreased secretion of Glutamic Acid, in Endometrium, Cells, Cultured, Organoids, Extracellular Fluid (PMID 38848930)
- [bisphenol A affects amino acid metabolic process] which results in decreased secretion of Glutamine, in Endometrium, Cells, Cultured, Organoids, Extracellular Fluid (PMID 38848930)
- [bisphenol A affects amino acid metabolic process] which results in decreased secretion of Histidine, in Endometrium, Cells, Cultured, Organoids, Extracellular Fluid (PMID 38848930)
- [bisphenol A affects amino acid metabolic process] which results in decreased secretion of Isoleucine, in Endometrium, Cells, Cultured, Organoids, Extracellular Fluid (PMID 38848930)
- [bisphenol A affects amino acid metabolic process] which results in decreased secretion of Leucine, in Endometrium, Cells, Cultured, Organoids, Extracellular Fluid (PMID 38848930)
- [bisphenol A affects amino acid metabolic process] which results in decreased secretion of Methionine, in Endometrium, Cells, Cultured, Organoids, Extracellular Fluid (PMID 38848930)
- [bisphenol A affects amino acid metabolic process] which results in decreased secretion of Phenylalanine, in Endometrium, Cells, Cultured, Organoids, Extracellular Fluid (PMID 38848930)
- [bisphenol A affects amino acid metabolic process] which results in decreased secretion of Threonine, in Endometrium, Cells, Cultured, Organoids, Extracellular Fluid (PMID 38848930)
- [bisphenol A affects amino acid metabolic process] which results in decreased secretion of Tryptophan, in Endometrium, Cells, Cultured, Organoids, Extracellular Fluid (PMID 38848930)
- [bisphenol A affects amino acid metabolic process] which results in decreased secretion of Tyrosine, in Endometrium, Cells, Cultured, Organoids, Extracellular Fluid (PMID 38848930)
- [bisphenol A affects amino acid metabolic process] which results in decreased secretion of Valine, in Endometrium, Cells, Cultured, Organoids, Extracellular Fluid (PMID 38848930)
- bisphenol A inhibits the reaction [Thyroxine results in increased apoptotic process], in Granulosa Cells, Cells, Cultured (PMID 30972826)
- bisphenol A results in increased apoptotic process, in Embryo, Mammalian (PMID 28819136)
- bisphenol A results in increased apoptotic process, in Colon, Epithelial Cells, Cell Line (PMID 37108405)
- Sodium Selenite inhibits the reaction [bisphenol A results in increased apoptotic process], in Colon, Epithelial Cells, Cell Line (PMID 37108405)
- [bisphenol A results in decreased embryonic cleavage] which results in decreased blastocyst development, in Embryo, Mammalian, Blastocyst (PMID 38845341)
- ursodoxicoltaurine inhibits the reaction [[bisphenol A results in decreased embryonic cleavage] which results in decreased blastocyst development], in Embryo, Mammalian, Blastocyst (PMID 38845341)
- bisphenol A results in decreased blastocyst formation, in Embryo, Mammalian (PMID 28819136)
- [4-(6-bromo-1,3-benzodioxol-5-yl)-3a,4,5,9b-3H-cyclopenta(c)quinoline co-treated with bisphenol A] results in increased calcium ion export, in Testis (PMID 31266599)
- [[4-(6-bromo-1,3-benzodioxol-5-yl)-3a,4,5,9b-3H-cyclopenta(c)quinoline co-treated with bisphenol A] results in increased calcium ion export] which results in increased secretion of Calcium, in Testis (PMID 31266599)
- bisphenol A results in increased calcium ion export, in Testis (PMID 31266599)
- [bisphenol A results in increased calcium ion export] which results in increased secretion of Calcium, in Testis (PMID 31266599)
- bisphenol A results in decreased cell-abiotic substrate adhesion, in Trophoblasts, Cell Line (PMID 32710935)
- bisphenol A results in decreased cell-cell adhesion in response to extracellular stimulus, in Endometrium, Cells, Cultured (PMID 38848930)
- [Melatonin co-treated with bisphenol A co-treated with Resveratrol] results in decreased cell-cell adhesion in response to extracellular stimulus, in Endometrium, Cells, Cultured (PMID 38848930)
- [Melatonin co-treated with bisphenol A] results in decreased cell-cell adhesion in response to extracellular stimulus, in Endometrium, Cells, Cultured (PMID 38848930)
- bisphenol A affects cell migration, in Trophoblasts, Cell Line (PMID 32710935)
- bisphenol A affects cell population proliferation, in Colon, Myenteric Plexus, Neurons (PMID 36498260)
- bisphenol A affects cell population proliferation, in Colon, Submucous Plexus, Neurons (PMID 36498260)
- bisphenol A affects cell population proliferation, in Heart, Sympathetic Nervous System, Adrenergic Neurons (PMID 33799766)
- bisphenol A affects cell population proliferation, in Heart, Neurons (PMID 33799766)
- [bisphenol A affects cell population proliferation] which results in increased expression of NPY protein, in Heart, Neurons (PMID 33799766)
- [bisphenol A affects cell population proliferation] which results in increased expression of TAC1 protein, in Heart, Neurons (PMID 33799766)
- [bisphenol A affects cell population proliferation] which results in increased expression of TH protein, in Heart, Sympathetic Nervous System, Adrenergic Neurons (PMID 33799766)
- bisphenol A results in decreased cell population proliferation, in Trophoblasts, Cell Line (PMID 32710935)
- bisphenol A results in decreased cell population proliferation, in Endometrium, Cells, Cultured (PMID 38848930)
- [bisphenol A results in decreased cell population proliferation] which results in decreased expression of MKI67 protein, in Endometrium, Cells, Cultured (PMID 38848930)
